MFS transporter, PAT family, beta-lactamase induction signal transducer AmpG
KEGG ortholog K08218
Symbol: ampG

Pathways
beta-Lactam resistance (map01501)

Functional classification
KEGG Orthology (KO) > Brite Hierarchies > Protein families: signaling and cellular processes > Transporters
Transporters > Major facilitator superfamily (MFS) > Protein transporters > Peptide-acetyl-CoA transporter (PAT)

Genes in model organisms
Escherichia coli K-12 MG1655: ampG
Pseudomonas aeruginosa PAO1: PA4218, ampG

Cross-references
COG: COG0477
TC: 2.A.1.25

References
Schmidt H et al. The signal transducer encoded by ampG is essential for induction of chromosomal AmpC beta-lactamase in Escherichia coli by beta-lactam antibiotics and 'unspecific'  inducers. Microbiology (Reading) 141 ( Pt 5):1085-92 (1995) PMID:7773404
